Pathway figure: Synthetic scheme of 2-phenyloxypyrimidine derivatives
Paper: Novel 2-phenyloxypyrimidine derivative induces apoptosis and autophagy via inhibiting PI3K pathway and activating MAPK/ERK signaling in hepatocellular carcinoma cells. Jing Wang, et al. Sci Rep. 2018;8:10923. PMC6053381, F1
